Organism: Homo sapiens
Source: PhosphoSitePlus regulatory sites

Modified sites with a known effect (1):
- T172 phosphorylation: YGVPFLEtSAKTGMN | domain Ras | function: intracellular localization; activity, inhibited | process: exocytosis, inhibited; cell motility, induced | note: eliminates TIMP1 secretion, promotes metastasis | PMID 29312551

Protein: RAB37 (RAB37, member RAS oncogene family)
Protein type: G protein; G protein, monomeric; G protein, monomeric, Rab
UniProt: Q96AX2
